MNXR165661: reaction in the MetaNetX namespace

Reaction: 2 reduced [adrenodoxin] + 5beta-cholestane-3alpha,7alpha,12alpha-triol + O2 = 2 oxidized [adrenodoxin] + (25R)-5beta-cholestane-3alpha,7alpha,12alpha,26-tetrol + H2O
Not balanced or not checked.

The same reaction in each source database:
- Rhea 14373: 5beta-cholestane-3alpha,7alpha,12alpha-triol + 2 reduced [adrenodoxin] + O2 + 2 H(+) = (25R)-5beta-cholestane-3alpha,7alpha,12alpha,26-tetrol + 2 oxidized [adrenodoxin] + H2O
